DHP-mOx-NS-DHB (cpd23155) in ModelSEED biochemistry

formula C24H31N4O7, charge 1, mass 486.0; SMILES C[C@H]1OC(c2ccc(O)c(O)c2)=NC1C(=O)NCCC[NH2+]CCCNC(=O)c1cccc(O)c1O; InChIKey FNJFOXJURHYRMA-QMRFKDRMSA-O

Synonyms: dihydroxyphenyl-5-methyloxazoline-norspermidine-2,3-dihydroxybenzoate

MetaCyc CPD-11952

Formed in:
- dihydroxyphenyl-5-methyloxazoline-VibF + DHB-NSPD <=> H+ + DHP-mOx-NS-DHB + VibF (rxn21291)
Consumed in:
- dihydroxyphenyl-5-methyloxazoline-VibF + DHP-mOx-NS-DHB <=> H+ + Vibriobactin + VibF (rxn21292)